E2F7 (E2F transcription factor 7)
Homo sapiens, CollecTRI

Content: signed transcription factor to target gene interactions collected from curated and text-mined resources

Activated targets (2):
- VEGFA (vascular endothelial growth factor A): ExTRI, NTNU curated; PMID 22903062
- CCBE1 (collagen and calcium binding EGF domains 1): ExTRI, NTNU curated; PMID 24069224

Repressed targets (5):
- FLT4 (fms related receptor tyrosine kinase 4): ExTRI, NTNU curated; PMID 24069224
- CDKN1A (cyclin dependent kinase inhibitor 1A): ExTRI, NTNU curated; PMID 23096114
- SP1 (Sp1 transcription factor): DoRothEA-A, ExTRI, HTRI, NTNU curated, TFactS; PMID 21248772
- E2F1 (E2F transcription factor 1): TRRUST; PMID 18202719
- E2F2 (E2F transcription factor 2): GOA; PMID 12893818
